P450 Dehalogenation
Signed pathway graph from Reactome. Organism: Homo sapiens.

H+ activates or gives rise to (+) Hydrogen bromide; H2O; Trifluoroacetylchloride; TPN
Halothane activates or gives rise to (+) Hydrogen bromide; H2O; Trifluoroacetylchloride; TPN
O2 activates or gives rise to (+) Hydrogen bromide; H2O; Trifluoroacetylchloride; TPN
TPNH activates or gives rise to (+) Hydrogen bromide; H2O; Trifluoroacetylchloride; TPN
CYP2E1 activates or gives rise to (+) Chloride; TPN
Tetrachloromethane activates or gives rise to (+) Chloride

Genes (1): CYP2E1